EC 2.3.1.21: carnitine O-palmitoyltransferase (BRENDA) (part 9 of 12)
Reaction: palmitoyl-CoA + L-carnitine = CoA + L-palmitoylcarnitine

Source tissue (continued):
- midgut gland; Macrobrachium borellii [Lavarias 2009]
- muscle; Sus scrofa, Homo sapiens, Drosophila melanogaster, Ctenopharyngodon idella, Myxocyprinus asiaticus [Relat 2004, Bentebibel 2006, Yamazaki 2008, Matsuo 2010, Bruce 2009, Price 2010, Hu 2015, Liu 2014]
- muscle (isozyme M-CPT I); Rattus norvegicus, Homo sapiens [Bentebibel 2006, Liu 2005]
- muscle (isozyme M-CPT-1); Homo sapiens, Rattus norvegicus [Kuhajda 2007]
- muscle (present to a significant greater extent in flight muscle than in fat body); Drosophila melanogaster [Price 2010]
- muscle (red muscle); Oncorhynchus mykiss [Morash 2009]
- muscle (red, white and heart muscle); Oncorhynchus mykiss [Morash 2008]
- muscle (white and red gastrocnemius muscles); Rattus norvegicus [Doh 2005]
- neural stem cell; Rattus norvegicus [Roomets 2008]
- neuron; Rattus norvegicus [Sierra 2008]
- ovarian cancer cell; Homo sapiens [Pucci 2016]
- ovarian serous carcinoma cell; Homo sapiens [Pucci 2016]
- ovary (low content of M-CPT I, and higher content of CPT II ad L-CPT I); Rattus norvegicus [Brown 1997]
- ovary (low level of expression of CPT1-C); Homo sapiens [Bonnefont 2004]
- OVCA-432 cell; Homo sapiens [Pucci 2016]
- OVCAR-3 cell; Homo sapiens [Pucci 2016]
- PANC-1 cell; Homo sapiens [Guan 2019]
- pancreas; Ovis aries, Mus musculus, Homo sapiens [Price 2003, Bentebibel 2006]
- pancreatic islet (low content of CPT II, no CPT I); Rattus norvegicus [Brown 1997]
- retina; Rattus norvegicus [Roomets 2008]
- retinal pigment epithelial cell; Homo sapiens, Rattus norvegicus [Roomets 2008]
- skeletal muscle; Homo sapiens, Rattus norvegicus, Mus musculus, Ovis aries, Sus scrofa, Felis catus [Zierz 1987, Declercq 1987, Woeltje 1990b, Brown 1997, Eaton 2001, Price 2003, Bruce 2007, Lyvers Peffer 2007, Lin 2005, Aoi 2008]
- skeletal muscle (CPT I); Sus scrofa, Homo sapiens [Schmidt 1998, Hertel 1999]
- skeletal muscle (CPT II); Homo sapiens, Rattus norvegicus [Brown 1997, Hertel 1999]
- skeletal muscle (CPT1-B); Homo sapiens [Bonnefont 2004]
- skeletal muscle (M-CPT I); Rattus norvegicus, Sus scrofa [Weis 1994, Brown 1997, Nicot 2001]
- skeletal muscle (Musculus vastus lateralis); Homo sapiens [Hertel 1999]
- skeletal muscle (activity continues to increase with age, reaching adult levels after 9 weeks. Concentration in adult is 10fold the apparent Km-value for carnitine); Canis lupus familiaris [Lin 2003]
- skeletal muscle (high level of mRNA); Ovis aries [Price 2003]
- skeletal muscle (intermyofibrillar and subsarcolemmal); Sus scrofa [Schmidt 1998]
- SKOV-3 cell; Homo sapiens [Pucci 2016]
- small intestine (low level of expression of CPT1-C); Homo sapiens [Bonnefont 2004]
- soleus; Mus musculus [Bentebibel 2006]
- spleen; Ovis aries [Price 2003]
- spleen (lowest activity in muscle and spleen); Tachysurus fulvidraco [Zheng 2013]
- spleen (lowest expression); Megalobrama amblycephala [Lu 2016]
- testis (L-CPT I and high content of CPT II and M-CPT I); Rattus norvegicus [Brown 1997]
- testis (L-CPT I, not M-CPT I); Sus scrofa [Nicot 2001]
- testis (expression of CPT1-B); Homo sapiens [Bonnefont 2004]
- testis (low level of expression of CPT1-C); Homo sapiens [Bonnefont 2004]
- Walker carcinoma 256 cell (CPT I); Rattus norvegicus [Colquhoun 2002]
- white adipose tissue (CPT II, L-CPT I); Mus musculus [Brown 1997]
- white adipose tissue (CPT II, M-CPT I); Homo sapiens [Brown 1997]
- white adipose tissue (CPT II, M-CPT I, L-CPT I); Rattus norvegicus, Mesocricetus auratus [Brown 1997]
- white adipose tissue (very low activity); Rattus norvegicus [Doh 2005]
- white muscle (lowest activity in muscle and spleen); Tachysurus fulvidraco [Zheng 2013]
- white muscle (predominant expression); Megalobrama amblycephala [Lu 2016]

Post-translational modification:
- it is suggested that the enzyme contains hydrophobic sites which require phospholipid to prevent spurious binding of palmitoyl-CoA and which normally anchor the enzyme to the mitochondrial membrane; Rattus norvegicus [Woldegiorgis 1985]
- acetylation (on N-terminal Ala2); Rattus norvegicus [Rufer 2009]
- lipoprotein (18.9 mol of bound phospholipid per mol of enzyme, cardiolipin phosphatidylethanolamine and phosphatidylcholine); Bos taurus [Fiol 1984]
- phosphoprotein (phosphoralytion of hepatic CPT-I is a mechanism for control of fatty acid oxidation. Phosphorylation of the CKII site in the C-terminal end of CPT-I leads to decreased malonyl-CoA sensitivity and increased catalytic activity); Rattus norvegicus [Kerner 2004]

Variants:
- CPT I mutant with deletion of Arg395 show no activity; Rattus norvegicus [Morillas 2001]
- chimaera in which the distinctive N-terminal segmant of ovine m-BPT 1 is replaced with that from rat M-CPT 1. The ovine N-terminal segment influences the kinetics of the enzyme for both its substrates, such that the Km for palmitoyl-CoA is decreased and that for carnitine is increased for the chimera, relative to the parental enzyme M-CPT 1 from Ovis aries; Ovis aries [Price 2003]
- deletion of residues 1-18, and deletion of residues 1-28, human-pig chimeras; Sus scrofa [Relat 2009]
- disruption of the cpt1c gene results in lower body weight and decreased food intake, construction of CPT1c knockout mice, which exhibit decreased rates of fatty acid oxidation, which may contribute to their increased susceptibility to diet-induced obesity, overview; Mus musculus [Wolfgang 2006]
- overexpression of CPT I in skeletal muscle in vivo increases fatty acid oxidation, i.e. palmitate oxidation by 28%, and reduces triacylglycerol esterification, overview; Homo sapiens [Bruce 2007]
- pig-human chimeras; Homo sapiens [Relat 2009]
- recombinant expression of the cytoplasmic C-terminal region of liver CPTI. The C-terminal 89 residues are sufficient for high affinity binding of long chain fatty acid-CoA and direct interaction with several cytoplasmic long chain fatty acid-CoA binding proteins, leading to enhanced enzymic activity; Rattus norvegicus [Hostetler 2011]
- screening for mutations in isozymes CPT1 and CPT2 encoding genes, determination of relation between mutations and metabolic disorders, age, onset and prognosis, overview; Homo sapiens [Tamaoki 2002]
- A305C (site-directed mutagenesis, the revertant mutant shows about wild-type activity); Homo sapiens [Liu 2005]
- A381D (site-directed mutagenesis, activity is reduced by 86%, Km for acyl-CoA is 6-8fold increased); Rattus norvegicus [Morillas 2001]
- A478G (3.2fold increase in IC50 for malonyl-CoA, 2.6fold increase in KM-value for carnitine, 3.1fold increase in Km-value for palmitoyl-CoA as compared to wild-type enzyme); Rattus norvegicus [Morillas 2003]
- A478G (site-directed mutagenesis, the mutant shows decreased sensitivity to malonyl-CoA compared to the wild-type enzyme); Homo sapiens [Lopez-Vinas 2007]
- A587S/S588A/M592L/R594L (inert isoform CPT1c); Rattus norvegicus [Hada 2014]
- C304A (reduced expression in COS-7 cell, reduced activity); Homo sapiens [Matsuo 2010]
- C304W (reduced expression in COS-7 cell, reduced activity); Homo sapiens [Matsuo 2010]
- C305A (5% of wild-type activity in mitochondrial fraction, 30% of wild-type expression in COS-7 cell); Homo sapiens [Matsuo 2010]
- C305A (site-directed mutagenesis, inactive mutant); Homo sapiens [Liu 2005]
- C305D (73% of wild-type activity in mitochondrial fraction (COS-7 cell), 81% of wild-type expression in COS-7 cell); Homo sapiens [Matsuo 2010]
- C305E (50% of wild-type expression in COS-7 cell); Homo sapiens [Matsuo 2010]
- C305F (about 20% of wild-type expression in COS-7 cell); Homo sapiens [Matsuo 2010]
- C305G (about 5% of wild-type expression in COS-7 cell); Homo sapiens [Matsuo 2010]
- C305H (38% of wild-type activity in mitochondrial fraction in COS-7 cell); Homo sapiens [Matsuo 2010]
- C305I (4% of wild-type activity in mitochondrial fraction in COS-7 cell); Homo sapiens [Matsuo 2010]
- C305K (about 25% of wild-type expression in COS-7 cell); Homo sapiens [Matsuo 2010]
- C305L (about 20% of wild-type expression in COS-7 cell); Homo sapiens [Matsuo 2010]
- C305M (about 20% of wild-type expression in COS-7 cell); Homo sapiens [Matsuo 2010]
- C305N (about 10% of wild-type expression in COS-7 cell); Homo sapiens [Matsuo 2010]
- C305P (about 20% of wild-type expression in COS-7 cell); Homo sapiens [Matsuo 2010]
- C305Q (about 30% of wild-type expression in COS-7 cell); Homo sapiens [Matsuo 2010]
- C305R (about 20% of wild-type expression in COS-7 cell); Homo sapiens [Matsuo 2010]
- C305S (about 20% of wild-type expression in COS-7 cell); Homo sapiens [Matsuo 2010]
- C305T (about 10% of wild-type expression in COS-7 cell); Homo sapiens [Matsuo 2010]
- C305V (about 25% of wild-type expression in COS-7 cell); Homo sapiens [Matsuo 2010]
- C305W (8% of wild-type activity in mitochondrial fraction, 30% of wild-type expression in COS-7 cell); Homo sapiens [Matsuo 2010]
- C305Y (about 20% of wild-type expression in COS-7 cell); Homo sapiens [Matsuo 2010]
- C448A (site-directed mutagenesis, the mutant shows unaltered catalytic activity and sensitivity to malonyl-CoA compared to the wild-type enzyme); Homo sapiens [Liu 2005]
- C504A (site-directed mutagenesis, the mutant shows unaltered catalytic activity and sensitivity to malonyl-CoA compared to the wild-type enzyme); Homo sapiens [Liu 2005]
- C526A (site-directed mutagenesis, the mutant shows unaltered catalytic activity but increased sensitivity to malonyl-CoA compared to the wild-type enzyme); Homo sapiens [Liu 2005]
- C548S (site-directed mutagenesis, the mutant shows unaltered catalytic activity and sensitivity to malonyl-CoA compared to the wild-type enzyme); Homo sapiens [Liu 2005]
- C562A (site-directed mutagenesis, the mutant shows unaltered catalytic activity and sensitivity to malonyl-CoA compared to the wild-type enzyme); Homo sapiens [Liu 2005]
- C586A (site-directed mutagenesis, the mutant shows unaltered catalytic activity but reduced sensitivity to malonyl-CoA compared to the wild-type enzyme); Homo sapiens [Liu 2005]
- C608A (2.2fold increase in IC50 for malonyl-CoA, 2.5fold increase in KM-value for carnitine, 5fold increase in Km-value for palmitoyl-CoA as compared to wild-type enzyme); Rattus norvegicus [Morillas 2003]
- C608A (site-directed mutagenesis, the mutant shows unaltered catalytic activity and sensitivity to malonyl-CoA compared to the wild-type enzyme); Homo sapiens [Liu 2005]
- C659A (site-directed mutagenesis, the mutant shows unaltered catalytic activity but increased sensitivity to malonyl-CoA compared to the wild-type enzyme); Homo sapiens [Liu 2005]
- D17E (pig protein: Glu in this position); Homo sapiens [Relat 2009]
- D454G (site-directed mutagenesis, loss of activity); Rattus norvegicus [Morillas 2001]
- DELTA1-18/V19A/L23A/S24A (143fold increase in IC50 for malonyl-CoA, 1.4fold decrease in KM-value for carnitine, 4fold increase in Km-value for palmitoyl-CoA); Homo sapiens [Zhu 2003]
- DELTA563-772 (mitochondria from Pichia pastoris expressing the deletion mutant have no CPTI activity); Homo sapiens [Dai 2003]
- DELTA659-772 (mitochondria from Pichia pastoris expressing the deletion mutant have no CPTI activity); Homo sapiens [Dai 2003]
- DELTA728-772 (mitochondria from Pichia pastoris expressing the deletion mutant have no CPTI activity); Homo sapiens [Dai 2003]
- DELTA752-772 (mitochondria from Pichia pastoris expressing the deletion mutant have no CPTI activity); Homo sapiens [Dai 2003]
- DELTA762-772 (mitochondria from Pichia pastoris expressing the deletion mutant have no CPTI activity); Homo sapiens [Dai 2003]
- DELTA763-772 (mitochondria from Pichia pastoris expressing the deletion mutant have no CPTI activity); Homo sapiens [Dai 2003]
- DELTA766-772 (activity of the mutant is similar to wild-type enzyme); Homo sapiens [Dai 2003]
- DELTA769-772 (activity of the mutant is similar to wild-type enzyme); Homo sapiens [Dai 2003]
- E17D (human protein: Asp in this position); Sus scrofa [Relat 2009]
- E26K (site-directed mutagenesis, the mutant shows decreased sensitivity to malonyl-CoA compared to the wild-type enzyme); Homo sapiens [Lopez-Vinas 2007]
- E26K/K561E (site-directed mutagenesis, the double mutant shows the same sensitivity to malonyl-CoA compared to the wild-type enzyme); Homo sapiens [Lopez-Vinas 2007]
- E3A (57fold increase in IC50 for malonyl-CoA, 1.5fold decrease in KM-value for carnitine, 1.2fold increase in Km-value for palmitoyl-CoA); Homo sapiens [Zhu 2003]
- E3A (used as reference mutation, similar activity as the wild-type enzyme, shows high resistance against malonyl-CoA); Homo sapiens [Yamazaki 2008]
- E3A/H5A/V19A/L23A/S24A (97fold increase in IC50 for malonyl-CoA, 1.4fold decrease in KM-value for carnitine, 11fold decrease in Km-value for palmitoyl-CoA); Homo sapiens [Zhu 2003]
- E3A/V19A/L23A/S24A (143fold increase in IC50 for malonyl-CoA, 1.3fold decrease in KM-value for carnitine, 8.7fold decrease in Km-value for palmitoyl-CoA); Homo sapiens [Zhu 2003]
- E531K (naturally occuring mutation); Homo sapiens [Yamazaki 2008]
- E590A (IC50 for malonyl CoA is 16fold lower than the wild-type value, partial decrease in catalytic activity,1.5fold increase in Km-value for carnitine, 2.9fold decrease in KM-value doe palmitoyl-CoA); Rattus norvegicus [Napal 2003]
- E590D (inactive mutant enzyme); Rattus norvegicus [Napal 2003]
- E590K (IC50 for malonyl CoA is 13.5fold lower than the wild-type value, partial decrease in catalytic activity); Rattus norvegicus [Napal 2003]
- E590Q (IC50 for malonyl CoA is 8.7fold lower than the wild-type value, partial decrease in catalytic activity, 1.3fold increase in Km-value for carnitine, 2fold decrease in KM-value doe palmitoyl-CoA); Rattus norvegicus [Napal 2003]
- F352C (naturally occuring mutation); Homo sapiens [Yao 2008, Greenberg 2009]
- F352C/V368I (double mutant with naturally occuring mutations); Homo sapiens [Yao 2008]
- F352C/V368I (the mutant shows thermal instability, reduced residual enzyme activities and a short half-life compared to the wild type enzyme); Homo sapiens [Yao 2015]
- F352C/V368I/V605L (triple mutant with naturally occuring mutations); Homo sapiens [Yao 2008]
- H473A (site-directed mutagenesis, active site mutant, no remaining activity); Rattus norvegicus [Morillas 2001]
- H5A (2.1fold increase in IC50 for malonyl-CoA, 1.1fold increase in KM-value for carnitine, 1.7fold decrease in Km-value for palmitoyl-CoA); Homo sapiens [Zhu 2003]
- I66V (naturally occuring mutation); Homo sapiens [Yamazaki 2008]
- I66V/E531K (naturally occuring mutation, activity is not markedly different from wild-type enzyme, sensitivity toward malonyl-CoA is not markedly different from the sensitivity of wild-type enzyme); Homo sapiens [Yamazaki 2008]
- I66V/S427C (naturally occuring mutation, activity is not markedly different from wild-type enzyme, sensitivity toward malonyl-CoA is not markedly different from the sensitivity of wild-type enzyme); Homo sapiens [Yamazaki 2008]
- K561E (site-directed mutagenesis, the mutant shows decreased sensitivity to malonyl-CoA compared to the wild-type enzyme); Homo sapiens [Lopez-Vinas 2007]
- L264A (60.4% of the wild-type activity); Homo sapiens [Dai 2003]
- L484P (site-directed mutagenesis, loss of activity); Rattus norvegicus [Morillas 2001]
- L764R (16.3% of the wild-type activity); Homo sapiens [Dai 2003]
- L764R (used as reference mutation, negligible activity); Homo sapiens [Yamazaki 2008]
- L764V (as active as the wild-type enzyme); Homo sapiens [Dai 2003]
- M593A (12.6fold increase in IC50 for malonyl-CoA, 2.3fold increase in KM-value for carnitine, 1.2fold increase in Km-value for palmitoyl-CoA as compared to wild-type enzyme); Rattus norvegicus [Morillas 2003]
- M593E (18fold increase in IC50 for malonyl-CoA, 1.2fold increase in KM-value for carnitine, 1.3fold decrease in Km-value for palmitoyl-CoA as compared to wild-type enzyme); Rattus norvegicus [Morillas 2003]
- M593S (26fold increase in IC50 for malonyl-CoA, KM-value for carnitine is nearly identical to wild-type value, 1.5fold increase in Km-value for palmitoyl-CoA as compared to wild-type enzyme); Rattus norvegicus [Morillas 2003]
- M593S (malonyl-CoA-insensitive mutant); Rattus norvegicus [Akkaoui 2009]
- M593S (site-directed mutagenesis, the mutant is insensitive to malonyl-CoA); Homo sapiens [Lopez-Vinas 2007]
- M647V (naturally occuring mutation); Homo sapiens [Yao 2008]
- N464D (1.4fold decrease in IC50 for malonyl-CoA, 1.8fold increase in KM-value for carnitine, 1.2fold decrease in Km-value for palmitoyl-CoA as compared to wild-type enzyme); Rattus norvegicus [Morillas 2003]
- P479L (naturally occuring mutation, reduced enzyme activity); Homo sapiens [Greenberg 2009]
- P479L (site-directed mutagenesis, loss of activity); Rattus norvegicus [Morillas 2001]
- P504L (naturally occuring mutation); Homo sapiens [Yao 2008]
- P504L/V605L (double mutant with naturally occuring mutations); Homo sapiens [Yao 2008]
- R243T (site-directed mutagenesis, the mutant shows highly decreased sensitivity to malonyl-CoA compared to the wild-type enzyme); Homo sapiens [Lopez-Vinas 2007]
- R243T/A478G (site-directed mutagenesis, the mutant shows highly decreased sensitivity to malonyl-CoA compared to the wild-type enzyme); Homo sapiens [Lopez-Vinas 2007]
- R451A (site-directed mutagenesis, loss of activity); Rattus norvegicus [Morillas 2001]
- S113L (mutant displays an abnormal thermal destabilization at 40°C and 45°C consistent with an increased flexibility at 40°C. Preincubation with L-carnitine and acyl-L-carnitines containing more than 10 carbons in the acyl side-chain stabilizes the mutant); Homo sapiens [Motlagh 2016]
- S113L (natural missense mutation of CPT II, enzyme deficiency leads to myopathic syndroms, metabolic characterization, e.g. insulin resistance, increased content of muscle lipidsreduced lipolysis); Homo sapiens [Haap 2002]
- S427C (naturally occuring mutation, activity is not markedly different from wild-type enzyme, sensitivity toward malonyl-CoA is not markedly different from the sensitivity of wild-type enzyme); Homo sapiens [Yamazaki 2008]
- T314S (1.2fold increase in IC50 for malonyl-CoA, 1.4fold increase in KM-value for carnitine, 2.9fold decrease in Km-value for palmitoyl-CoA as compared to wild-type enzyme); Rattus norvegicus [Morillas 2003]
- V368I (naturally occuring mutation); Homo sapiens [Yao 2008]
- V368I (the mutant shows thermal instability, reduced residual enzyme activities and a short half-life compared to the wild type enzyme); Homo sapiens [Yao 2015]
- V605L (naturally occuring mutation); Homo sapiens [Yao 2008]
- W391A (mutation alters secondary structure, leading to decreased binding affinity for long chain fatty acid-CoA, and almost completely abolishes enzymic activity); Rattus norvegicus [Hostetler 2011]
- W391A (site-directed mutagenesis, loss of activity); Rattus norvegicus [Morillas 2001]
- W452A (mutation alters secondary structure, leading to decreased binding affinity for long chain fatty acid-CoA, and almost completely abolishes enzymic activity); Rattus norvegicus [Hostetler 2011]
- W452A (site-directed mutagenesis, loss of activity); Rattus norvegicus [Morillas 2001]

References:
[Morillas 2001] Morillas, M.; Gomez-Puertas, P.; Roca, R.; Serra, D.; Asins, G.; Valencia, A.; Hegardt, F.G. Structural model of the catalytic core of carnitine palmitoyltransferase I and carnitine octanoyltransferase (COT). Mutation of CPT 1 histidine 473 and alanine 381 and COT alanine 238 impairs the catalytic activity (2001), J. Biol. Chem., 276, 45001-45008.
[Fiol 1984] Fiol, C.J.; Bieber, L.L. Sigmoid kinetics of purified beef heart mitochondrial carnitine palmitoyltransferase. Effect of pH and malonyl-CoA (1984), J. Biol. Chem., 259, 13084-13088.
[Zierz 1987] Zierz, S.; Engel, A.G. Different sites of inhibition of carnitine palmitoyltransferase by malonyl-CoA, and by acetyl-CoA and CoA, in human skeletal muscle (1987), Biochem. J., 245, 205-209.
[Declercq 1987] Declercq, P.E.; Falck, J.R.; Kuwajima, M.; Tyminski, H.; Foster, D.W.; McGarry, J.D. Characterization of the mitochondrial carnitine palmitoyltransferase enzyme system. I. Use of inhibitors (1987), J. Biol. Chem., 262, 9812-9821.
[Woeltje 1990b] Woeltje, K.F.; Esser, V.; Weis, B.C.; Cox, W.F.; Schroeder, J.G.; Liao, S.L.; Foster, D.W.; McGarry, J.D. Inter-tissue and inter-species characteristics of the mitochondrial carnitine palmitoyltransferase enzyme system (1990), J. Biol. Chem., 265, 10714-10719.
[Woldegiorgis 1985] Woldegiorgis, G.; Bremer, J.; Shrago, E. Substrate inhibition of carnitine palmitoyltransferase by palmitoyl-CoA and activation by phospholipids and proteins (1985), Biochim. Biophys. Acta, 837, 135-140.
[Weis 1994] Weis, B.C.; Cowan, A.T.; Brown, N.; Foster, D.W.; McGarry, J.D. Use of a selective inhibitor of liver carnitine palmitoyltransferase I (CPT I) allows quantification of its contribution to total CPT I activity in rat heart. Evidence that the dominant cardiac CPT I isoform is identical to the skeletal muscle enzyme (1994), J. Biol. Chem., 269, 26443-26448.
[Brown 1997] Brown, N.F.; Hill, J.K.; Esser, V.; Kirkland, J.L.; Corkey, B.E.; Foster, D.W.; McGarry, J.D. Mouse white adipocytes and 3T3-L1 cells display an anomalous pattern of carnitine palmitoyltransferase (CPT) I isoform expression during differentiation. Inter-tissue and inter-species expression of CPT I and CPT II enzymes (1997), Biochem. J., 327, 225-231.
[Schmidt 1998] Schmidt, I.; Herpin, P. Carnitine palmitoyltransferase I (CPT I) activity and its regulation by malonyl-CoA are modulated by age and cold exposure in skeletal muscle mitochondria from newborn pigs (1998), J. Nutr., 128, 886-893.
[Hertel 1999] Hertel, K.; Gellerich, F.N.; Hein, W.; Zierz, S. Kinetic investigation of carnitine palmitoyltransferases in homogenates of human skeletal muscle using L-amino-carnitine and malonyl-CoA (1999), Adv. Exp. Med. Biol., 466, 87-93.
[Eaton 2001] Eaton, S.; Fukumoto, K.; Paladio Duran, N.; Pierro, A.; Spitz, L.; Quant, P.A.; Bartlett, K. Carnitine palmitoyl transferase I and the control of myocardial beta-oxidation flux (2001), Biochem. Soc. Trans., 29, 245-250.
[Nicot 2001] Nicot, C.; Hegardt, F.G.; Woldegiorgis, G.; Haro, D.; Marrero, P.F. Pig liver carnitine palmitoyltransferase I, with low Km for carnitine and high sensitivity to malonyl-CoA inhibition, is a natural chimera of rat liver and muscle enzymes (2001), Biochemistry, 40, 2260-2266.
[Haap 2002] Haap, M.; Thamer, C.; Machann, J.; Tschritter, O.; Loblein, K.; Kellerer, M.; Schick, F.; Jacob, S.; Haring, H.U.; Stumvoll, M. Metabolic characterization of a woman homozygous for the Ser113Leu missense mutation in carnitine palmitoyl transferase II (2002), J. Clin. Endocrinol. Metab., 87, 2139-2143.
[Colquhoun 2002] Colquhoun, A. Gamma-linolenic acid alters the composition of mitochondrial membrane subfractions, decreases outer mitochondrial membrane binding of hexokinase and alters carnitine palmitoyltransferase I properties in the Walker 256 rat tumour (2002), Biochim. Biophys. Acta, 1583, 74-84.
[Zhu 2003] Zhu, H.; Shi, J.; Treber, M.; Dai, J.; Arvidson, D.N.; Woldegiorgis, G. Substitution of glutamate-3, valine-19, leucine-23, and serine-24 with alanine in the N-terminal region of human heart muscle carnitine palmitoyltransferase I abolishes malonyl CoA inhibition and binding (2003), Arch. Biochem. Biophys., 413, 67-74.
[Dai 2003] Dai, J.; Zhu, H.; Woldegiorgis, G. Leucine-764 near the extreme C-terminal end of carnitine palmitoyltransferase I is important for activity (2003), Biochem. Biophys. Res. Commun., 301, 758-763.
[Price 2003] Price, N.T.; Jackson, V.N.; van der Leij, F.R.; Cameron, J.M.; Travers, M.T.; Bartelds, B.; Huijkman, N.C.; Zammit, V.A. Cloning and expression of the liver and muscle isoforms of ovine carnitine palmitoyltransferase 1: residues within the N-terminus of the muscle isoform influence the kinetic properties of the enzyme (2003), Biochem. J., 372, 871-879.
[Relat 2004] Relat, J.; Nicot, C.; Gacias, M.; Woldegiorgis, G.; Marrero, P.F.; Haro, D. Pig muscle carnitine palmitoyltransferase I (CPTI beta), with low Km for carnitine and low sensitivity to malonyl-CoA inhibition, has kinetic characteristics similar to those of the rat liver (CPTI alpha) enzyme (2004), Biochemistry, 43, 12686-12691.
[Napal 2003] Napal, L.; Dai, J.; Treber, M.; Haro, D.; Marrero, P.F.; Woldegiorgis, G. A single amino acid change (substitution of the conserved Glu-590 with alanine) in the C-terminal domain of rat liver carnitine palmitoyltransferase I increases its malonyl-CoA sensitivity close to that observed with the muscle isoform of the enzyme (2003), J. Biol. Chem., 278, 34084-34089.
[Morillas 2003] Morillas, M.; Gomez-Puertas, P.; Bentebibel, A.; Selles, E.; Casals, N.; Valencia, A.; Hegardt, F.G.; Asins, G.; Serra, D. Identification of conserved amino acid residues in rat liver carnitine palmitoyltransferase I critical for malonyl-CoA inhibition (2003), J. Biol. Chem., 278, 9058-9063.
[Kerner 2004] Kerner, J.; Distler, A.M.; Minkler, P.; Parland, W.; Peterman, S.M.; Hoppel, C.L. Phosphorylation of rat liver mitochondrial carnitine palmitoyltransferase-I: effect on the kinetic properties of the enzyme (2004), J. Biol. Chem., 279, 41104-41113.
[Lin 2003] Lin, X.; Odle, J. Changes in kinetics of carnitine palmitoyltransferase in liver and skeletal muscle of dogs (Canis familiaris) throughout growth and development (2003), J. Nutr., 133, 1113-1119.
[Bonnefont 2004] Bonnefont, J.P.; Djouadi, F.; Prip-Buus, C.; Gobin, S.; Munnich, A.; Bastin, J. Carnitine palmitoyltransferases 1 and 2: biochemical, molecular and medical aspects (2004), Mol. Aspects Med., 25, 495-520.
[Bruce 2007] Bruce, C.R.; Brolin, C.; Turner, N.; Cleasby, M.E.; van der Leij, F.R.; Cooney, G.J.; Kraegen, E.W. Overexpression of carnitine palmitoyltransferase I in skeletal muscle in vivo increases fatty acid oxidation and reduces triacylglycerol esterification (2007), Am. J. Physiol. Endocrinol. Metab., 292, E1231-E1237.
[Bentebibel 2006] Bentebibel, A.; Sebastian, D.; Herrero, L.; Lopez-Vinas, E.; Serra, D.; Asins, G.; Gomez-Puertas, P.; Hegardt, F.G. Novel effect of C75 on carnitine palmitoyltransferase I activity and palmitate oxidation (2006), Biochemistry, 45, 4339-4350.
[Tamaoki 2002] Tamaoki, Y.; Kimura, M.; Hasegawa, Y.; Iga, M.; Inoue, M.; Yamaguchi, S. A survey of Japanese patients with mitochondrial fatty acid beta-oxidation and related disorders as detected from 1985 to 2000 (2002), Brain Dev., 24, 675-680.
[Kuhajda 2007] Kuhajda, F.P.; Ronnett, G.V. Modulation of carnitine palmitoyltransferase-1 for the treatment of obesity (2007), Curr. Opin. Investig. Drugs, 8, 312-317.
[Liu 2005] Liu, H.; Zheng, G.; Treber, M.; Dai, J.; Woldegiorgis, G. Cysteine-scanning mutagenesis of muscle carnitine palmitoyltransferase I reveals a single cysteine residue (Cys-305) is important for catalysis (2005), J. Biol. Chem., 280, 4524-4531.
[Lopez-Vinas 2007] Lopez-Vinas, E.; Bentebibel, A.; Gurunathan, C.; Morillas, M.; de Arriaga, D.; Serra, D.; Asins, G.; Hegardt, F.G.; Gomez-Puertas, P. Definition by functional and structural analysis of two malonyl-CoA sites in carnitine palmitoyltransferase 1A (2007), J. Biol. Chem., 282, 18212-18224.
[Lyvers Peffer 2007] Lyvers Peffer, P.; Lin, X.; Jacobi, S.K.; Gatlin, L.A.; Woodworth, J.; Odle, J. Ontogeny of carnitine palmitoyltransferase I activity, carnitine-Km, and mRNA abundance in pigs throughout growth and development (2007), J. Nutr., 137, 898-903.
[Lin 2005] Lin, X.; House, R.; Odle, J. Ontogeny and kinetics of carnitine palmitoyltransferase in liver and skeletal muscle of the domestic felid (Felis domestica) (2005), J. Nutr. Biochem., 16, 331-338.
[Doh 2005] Doh, K.O.; Kim, Y.W.; Park, S.Y.; Lee, S.K.; Park, J.S.; Kim, J.Y. Interrelation between long-chain fatty acid oxidation rate and carnitine palmitoyltransferase 1 activity with different isoforms in rat tissues (2005), Life Sci., 77, 435-443.
[Wolfgang 2006] Wolfgang, M.J.; Kurama, T.; Dai, Y.; Suwa, A.; Asaumi, M.; Matsumoto, S.; Cha, S.H.; Shimokawa, T.; Lane, M.D. The brain-specific carnitine palmitoyltransferase-1c regulates energy homeostasis (2006), Proc. Natl. Acad. Sci. USA, 103, 7282-7287.
[Aoi 2008] Aoi, W.; Naito, Y.; Takanami, Y.; Ishii, T.; Kawai, Y.; Akagiri, S.; Kato, Y.; Osawa, T.; Yoshikawa, T. Astaxanthin improves muscle lipid metabolism in exercise via inhibitory effect of oxidative CPT I modification (2008), Biochem. Biophys. Res. Commun., 366, 892-897.
[Morash 2008] Morash, A.J.; Kajimura, M.; McClelland, G.B. Intertissue regulation of carnitine palmitoyltransferase I (CPTI): mitochondrial membrane properties and gene expression in rainbow trout (Oncorhynchus mykiss) (2008), Biochim. Biophys. Acta, 1778, 1382-1389.
[Sierra 2008] Sierra, A.Y.; Gratacos, E.; Carrasco, P.; Clotet, J.; Urena, J.; Serra, D.; Asins, G.; Hegardt, F.G.; Casals, N. CPT1c is localized in endoplasmic reticulum of neurons and has carnitine palmitoyltransferase activity (2008), J. Biol. Chem., 283, 6878-6885.
[Yamazaki 2008] Yamazaki, N.; Matsuo, T.; Kurata, M.; Suzuki, M.; Fujiwaki, T.; Yamaguchi, S.; Terada, H.; Shinohara, Y. Substitutions of three amino acids in human heart/muscle type carnitine palmitoyltransferase I caused by single nucleotide polymorphisms (2008), Biochem. Genet., 46, 54-63.
[Matsuo 2010] Matsuo, T.; Yamamoto, A.; Yamamoto, T.; Otsuki, K.; Yamazaki, N.; Kataoka, M.; Terada, H.; Shinohara, Y. Replacement of C305 in Heart/Muscle-Type Isozyme of Human Carnitine Palmitoyltransferase I with Aspartic Acid and Other Amino Acids (2010), Biochem. Genet., 48, 193-201.
[Akkaoui 2009] Akkaoui, M.; Cohen, I.; Esnous, C.; Lenoir, V.; Sournac, M.; Girard, J.; Prip-Buus, C. Modulation of the hepatic malonyl-CoA-carnitine palmitoyltransferase 1A partnership creates a metabolic switch allowing oxidation of de novo fatty acids (2009), Biochem. J., 420, 429-438.
[Rufer 2009] Rufer, A.C.; Thoma, R.; Hennig, M. Structural insight into function and regulation of carnitine palmitoyltransferase (2009), Cell. Mol. Life Sci., 66, 2489-2501.
[Lavarias 2009] Lavarias, S.; Pasquevich, M.Y.; Dreon, M.S.; Heras, H. Partial characterization of a malonyl-CoA-sensitive carnitine O-palmitoyltransferase I from Macrobrachium borellii (Crustacea: Palaemonidae) (2009), Comp. Biochem. Physiol. B, 152, 364-369.
[Morash 2009] Morash, A.J.; Bureau, D.P.; McClelland, G.B. Effects of dietary fatty acid composition on the regulation of carnitine palmitoyltransferase (CPT) I in rainbow trout (Oncorhynchus mykiss) (2009), Comp. Biochem. Physiol. B, 152, 85-93.
[Bruce 2009] Bruce, C.R.; Hoy, A.J.; Turner, N.; Watt, M.J.; Allen, T.L.; Carpenter, K.; Cooney, G.J.; Febbraio, M.A.; Kraegen, E.W. Overexpression of carnitine palmitoyltransferase-1 in skeletal muscle is sufficient to enhance fatty acid oxidation and improve high-fat diet-induced insulin resistance (2009), Diabetes, 58, 550-558.
[Relat 2009] Relat, J.; Pujol-Vidal, M.; Haro, D.; Marrero, P.F. A characteristic Glu17 residue of pig carnitine palmitoyltransferase 1 is responsible for the low Km for carnitine and the low sensitivity to malonyl-CoA inhibition of the enzyme (2009), FEBS J., 276, 210-218.
[Yao 2008] Yao, D.; Mizuguchi, H.; Yamaguchi, M.; Yamada, H.; Chida, J.; Shikata, K.; Kido, H. Thermal instability of compound variants of carnitine palmitoyltransferase II and impaired mitochondrial fuel utilization in influenza-associated encephalopathy (2008), Hum. Mutat., 29, 718-727.
[Roomets 2008] Roomets, E.; Kivelae, T.; Tyni, T. Carnitine palmitoyltransferase I and Acyl-CoA dehydrogenase 9 in retina: insights of retinopathy in mitochondrial trifunctional protein defects (2008), Invest. Ophthalmol. Vis. Sci., 49, 1660-1664.
[Price 2010] Price, N.T.; Jackson, V.N.; Muller, J.; Moffat, K.; Borthwick, K.L.; Orton, T.; Zammit, V.A. Alternative exon usage in the single carnitine palmitoyltransferase 1 (CPT 1) gene of drosophila generates functional diversity in the kinetic properties of the enzyme. Differential expression of alternatively spliced variants in drosophila tissues (2010), J. Biol. Chem., 285, 7857-7865.
[Greenberg 2009] Greenberg, C.R.; Dilling, L.A.; Thompson, G.R.; Seargeant, L.E.; Haworth, J.C.; Phillips, S.; Chan, A.; Vallance, H.D.; Waters, P.J.; Sinclair, G.; Lillquist, Y.; Wanders, R.J.; Olpin, S.E. The paradox of the carnitine palmitoyltransferase type Ia P479L variant in Canadian Aboriginal populations (2009), Mol. Genet. Metab., 96, 201-207.
[Hostetler 2011] Hostetler, H.A.; Lupas, D.; Tan, Y.; Dai, J.; Kelzer, M.S.; Martin, G.G.; Woldegiorgis, G.; Kier, A.B.; Schroeder, F. Acyl-CoA binding proteins interact with the acyl-CoA binding domain of mitochondrial carnitine palmitoyl transferase I (2011), Mol. Cell. Biochem., 355, 135-148.
[Hada 2014] Hada, T.; Yamamoto, T.; Yamamoto, A.; Ohkura, K.; Yamazaki, N.; Takiguchi, Y.; Shinohara, Y. Comparison of the catalytic activities of three isozymes of carnitine palmitoyltransferase 1 expressed in COS7 cells (2014), Appl. Biochem. Biotechnol., 172, 1486-1496.
[Lu 2016] Lu, K.L.; Zhang, D.D.; Wang, L.N.; Xu, W.N.; Liu, W.B. Molecular characterization of carnitine palmitoyltransferase IA in Megalobrama amblycephala and effects on its expression of feeding status and dietary lipid and berberine (2016), Comp. Biochem. Physiol. B, 191, 20-25.
[Hu 2015] Hu, W.; Luo, Z.; Mai, K.S.; Liu, C.X.; Zheng, J.L. Ontogeny and kinetics of carnitine palmitoyltransferase I in hepatopancreas and skeletal muscle of grass carp (Ctenopharyngodon idella) (2015), Fish Physiol. Biochem., 41, 1393-1401.
[Zheng 2013] Zheng, J.; Luo, Z.; Zhu, Q.; Chen, Q.; Gong, Y. Molecular characterization, Tissue distribution and kinetic analysis of carnitine palmitoyltransferase I in juvenile yellow catfish Pelteobagrus fulvidraco (2013), Genomics, 101, 195-203.
[Liu 2014] Liu, C.X.; Luo, Z.; Hu, W.; Tan, X.Y.; Zheng, J.L.; Chen, Q.L.; Zhu, Q.L. Kinetics of carnitine palmitoyltransferase I (CPT I) in Chinese sucker (Myxocyprinus asiaticus) change with its development (2014), Lipids, 49, 173-181.
[Pucci 2016] Pucci, S.; Zonetti, M.J.; Fisco, T.; Polidoro, C.; Bocchinfuso, G.; Palleschi, A.; Novelli, G.; Spagnoli, L.G.; Mazzarelli, P. Carnitine palmitoyl transferase-1A (CPT1A): a new tumor specific target in human breast cancer (2016), Oncotarget, 12, 19982-19996.
[Yao 2015] Yao, M.; Cai, M.; Yao, D.; Xu, X.; Yang, R.; Li, Y.; Zhang, Y.; Kido, H.; Yao, D. Abbreviated half-lives and impaired fuel utilization in carnitine palmitoyltransferase II variant fibroblasts (2015), PLoS ONE, 10, e0119936.
[Guan 2019] Guan, L.; Chen, Y.; Wang, Y.; Zhang, H.; Fan, S.; Gao, Y.; Jiao, T.; Fu, K.; Sun, J.; Yu, A.; Huang, M.; Bi, H. Effects of carnitine palmitoyltransferases on cancer cellular senescence (2019), J. Cell. Physiol., 234, 1707-1719 .
[Motlagh 2016] Motlagh, L.; Golbik, R.; Sippl, W.; Zierz, S. Stabilization of the thermolabile variant S113L of carnitine palmitoyltransferase II (2016), Neurol. Genet., 2, e53 .